dnajc6 (ZFIN:ZDB-GENE-080104-2)
GO-CAM causal activity model. Organism: Danio rerio.

Other statements:
- dnajc6 (located in cytosol) [direct assay: PMID 20082716]
- dnajc6 (located in perinuclear region of cytoplasm) [direct assay: PMID 20082716]